Organism: Arabidopsis thaliana
Source: iPTMnet
Note: the organism is that of the substrates

Substrates (phosphorylation sites) (5):
- ACA2: S45 (UniProt); PMID 10823962
- AT3G49370 (Calcium-dependent protein kinase (CDPK) family protein): S352 (UniProt); PMID 22645532
- AT3G56760 (Protein kinase superfamily protein): S334 (UniProt); PMID 22645532
- CRK1 (CDPK-related kinase 1): S333 (UniProt); PMID 22645532
- CRK3: S353 (UniProt); PMID 22645532

Enzyme: CPK1
